# TINF2-TUBB4A complex

Organism: Homo sapiens
Source: CORUM
Cell line: HeLa cells
Purification: mass spectrometry studies of complexes; western blot; fluorescence microscopy
Reference: PMID 26496610

TINF2, a telomer-binding protein, involved in pulmonary fibrosis and short telomers (PMID: 25539146), was found to associate with TUBB4A (PMID: 26496610).

Subunits (2):
- TINF2 (TERF1 interacting nuclear factor 2): TERF1-interacting nuclear factor 2
- TUBB4A (tubulin beta 4A class IVa): Tubulin beta-4A chain

Functions: alpha-tubulin binding
Disease: Mutations in the TUBB4A gene lead to microtubule accumulation with hypomyelination and demyelination (PMID: 28393430).
